methionine
Type: small molecule
Organism: Homo sapiens
Identifier: CHEBI:16811

Curated causal relations that act on it:
1. MTR (Methionine synthase) up-regulates the quantity of methionine (small molecule) by chemical modification.
  Evidence (PMID 10520212; Homo sapiens): Methionine synthase is a vitamin B12-dependent enzyme that catalyses the remethylation of homocysteine to methionine. Therefore, defects in this enzyme may result in elevated homocysteine levels.
2. (6S)-5-methyltetrahydrofolate(2-) (small molecule) up-regulates the quantity of methionine (small molecule) as its precursor.
  Evidence (PMID 10720211; Homo sapiens): Methylenetetrahydrofolate reductase (MTHFR) plays a central role in the folate cycle and contributes to the metabolism of the amino acid homocysteine. It catalyzes the reduction of 5,10-methylenetetrahydrofolate to 5-methyltetrahydrofolate, thus generating the active form of folate required for remethylation of homocysteine to methionine.
3. homocysteine (small molecule) up-regulates the quantity of methionine (small molecule) as its precursor.
  Evidence (PMID 10520212; Homo sapiens): Methionine synthase is a vitamin B12-dependent enzyme that catalyses the remethylation of homocysteine to methionine. Therefore, defects in this enzyme may result in elevated homocysteine levels.
4. Multiaminoacyl-tRNA synthetase (complex: EEF1E1, EPRS1, DARS1, IARS1, QARS1, RARS1, MARS1, AIMP1, AIMP2, KARS1, LARS1) down-regulates the quantity of methionine (small molecule) by chemical modification.
  Evidence (PMID 28271488; Homo sapiens): Aminoacyl-tRNA synthetases (AARSs) are essential enzymes that specifically aminoacylate one tRNA molecule by the cognate amino acid. In mammals, nine synthetases, those specific for amino acids Arg, Asp, Gln, Glu, Ile, Leu, Lys, Met and Pro, associate into a multi-aminoacyl-tRNA synthetase complex, an association which is believed to play a key role in the cellular organization of translation, but also in the regulation of the translational and nontranslational functions of these enzymes.